Possible Homo sapiens genes, matched automatically to the figure's text: PAX8-AS1, VHL, SMAD2, SMAD3, SMAD7, MYC, SMURF2, PAX8, GSK3B, APC, MTOR, PAX2, SEMA6A, CTNNB1, CCND1

Caption: VHL-mediated signaling/regulatory pathways in ccRCC with respect to PAX involvement. The loss of VHL leads to HIFα accumulation and translocation into the nucleus, which subsequently activates the transcription of HIF target genes that are involved in critical oncogenic pathways (such as HIF-based hypoxia signaling pathway, TGF-β signaling pathway, VEGF-related signaling pathways, MYC-related signaling pathways, and Wnt/β-catenin signal pathway). Loss of VHL promotes the progression and metastasis of RCC, wherein PAX genes also exert a positive contribution
Paper: The Role of the PAX Genes in Renal Cell Carcinoma. Lei Li, et al. Int J Mol Sci. 2024 Jun;25(12). PMC11203709, F3
Pathway figure: VHL-mediated signaling/regulatory pathways in ccRCC with respect to PAX involvement
